Organism: Homo sapiens
Category: Drug Action

Compounds and other labels in the diagram
Meclizine

Pathway: Meclizine Drug Metabolism Action Pathway (PW144848)